Relations of Homo sapiens dolichyl D-mannosyl phosphate in HumanCyc, through Pathway Commons
The pairs below are inferred automatically from reactions and complexes. Any citations are for those, not for the pair itself.

dolichyl D-mannosyl phosphate is produced from GDP-alpha-D-mannose(2-); dolichyl phosphate.
dolichyl D-mannosyl phosphate is used to produce alpha-D-Man-(1->2)-alpha-D-Man-(1->2)-alpha-D-Man-(1->3)-[alpha-D-Man-(1->2)-alpha-D-Man-(1->3)-[alpha-D-Man-(1->2)-alpha-D-Man-(1->6)]-alpha-D-Man-(1->6)]-beta-D-Man-(1->4)-beta-D-GlcNAc-(1->4)-D-GlcNAc(PP-Dol)(2-); dolichyl phosphate.